Serine/threonine-protein phosphatase PGAM5, mitochondrial (gene PGAM5, UniProt Q96HS1, HMDBP09154, locus 12q24.33); also called Bcl-XL-binding protein v68, Phosphoglycerate mutase family member 5

Organism: Homo sapiens
Type: enzyme
EC: 3.1.3.16
Location: Mitochondrion; Membrane; Mitochondrion outer membrane; Single-pass membrane protein (Potential)
General function: Involved in phosphoprotein phosphatase activity
Specific function: Displays phosphatase activity for serine/threonine residues, and, dephosphorylates and activates MAP3K5 kinase. Has apparently no phosphoglycerate mutase activity. May be regulator of mitochondrial dynamics. Substrate for a KEAP1-dependent ubiquitin ligase complex. Contributes to the repression of NFE2L2-dependent gene expression. Acts as a central mediator for programmed necrosis induced by TNF, by reactive oxygen species and by calcium ionophore.
Domains: PGAM (PF00300)

Reactions
A phosphoprotein + Water = a protein + Phosphate (experimental data)

Associated metabolites
2-Phosphoglyceric acid; Water; Phosphate; Calcium ionophore

Gene Ontology
Cellular component: mitochondrial outer membrane; integral to membrane
Molecular function: phosphoprotein phosphatase activity

References
PMID 15489334, PMID 19608861, PMID 16541075, PMID 17046835, PMID 19590015, PMID 11283018, PMID 18387606